MNXR200772: reaction in the MetaNetX namespace

Reaction: a di-trans,poly-cis-dolichyl phosphate (MNXM1560871) + a 2-acyl-6-(alpha-D-mannosyl-(1->4)-alpha-D-glucosaminyl)-1-(1-radyl,2-acyl-sn-glycero-3-phospho)-1D-myo-inositol (MNXM743135) = a di-trans,poly-cis-dolichyl beta-D-mannosyl phosphate (MNXM1560874) + 3R-hydroxy-(6Z,9Z,12Z,15Z)-octadecatetraenoyl-CoA (MNXM743134)
Not balanced or not checked.
Compounds:
- a di-trans,poly-cis-dolichyl phosphate (MNXM1560871; rheaP:19498)
- a 2-acyl-6-(alpha-D-mannosyl-(1->4)-alpha-D-glucosaminyl)-1-(1-radyl,2-acyl-sn-glycero-3-phospho)-1D-myo-inositol (MNXM743135; chebi:143818), C23H37NO22P*3, charge 0, SMILES [*]OC[C@H](COP(=O)([O-])O[C@@H]1[C@H](OC([*])=O)[C@H](O)[C@@H](O)[C@H](O)[C@H]1O[C@H]1O[C@H](CO)[C@@H](O[C@H]2O[C@H](CO)[C@@H](O)[C@H](O)[C@@H]2O)[C@H](O)[C@H]1[NH3+])OC([*])=O
- a di-trans,poly-cis-dolichyl beta-D-mannosyl phosphate (MNXM1560874; rheaP:19501)
- 3R-hydroxy-(6Z,9Z,12Z,15Z)-octadecatetraenoyl-CoA (MNXM743134; chebi:144032), C39H58N7O18P3S, charge -4, SMILES CC/C=C\C/C=C\C/C=C\C/C=C\CC[C@@H](O)CC(=O)SCCNC(=O)CCNC(=O)[C@H](O)C(C)(C)COP(=O)([O-])OP(=O)([O-])OC[C@H]1O[C@@H](N2C=NC3=C2N=CN=C3N)[C@H](O)[C@@H]1OP(=O)([O-])[O-]

The same reaction in each source database:
- Rhea 60500: a 2-acyl-6-alpha-D-glucosaminyl-1-(1-radyl,2-acyl-sn-glycero-3-phospho)-1D-myo-inositol + a di-trans,poly-cis-dolichyl beta-D-mannosyl phosphate = a 2-acyl-6-(alpha-D-mannosyl-(1->4)-alpha-D-glucosaminyl)-1-(1-radyl,2-acyl-sn-glycero-3-phospho)-1D-myo-inositol + a di-trans,poly-cis-dolichyl phosphate + H(+)
